SIR4 (SGD:S000002635)
GO-CAM causal activity model. Organism: Saccharomyces cerevisiae S288C.

Annotated activities:
- SIR4 has double-stranded DNA binding [PMID 22654676]
- SIR4 has molecular adaptor activity; input chromatin silencing complex [PMID 12080091]
- SIR4 acts in positive regulation of heterochromatin formation [PMID 26587833]
- SIR4 acts in subtelomeric heterochromatin formation [PMID 26587833]
- SIR4 acts in double-strand break repair via nonhomologous end joining [PMID 9501103]
- SIR4 acts in telomere tethering at nuclear periphery [PMID 26399229]
- SIR4 acts in establishment of protein-containing complex localization to telomere (input Telomerase holoenzyme complex) [PMID 29290466]
- SIR4 acts in silent mating-type cassette heterochromatin formation [PMID 26587833]
- SIR4 has nucleosome binding [PMID 19217406]
Other statements:
- SIR4 (located in chromosome, telomeric region (adjacent to nuclear periphery)) [PMID 27122604]
- SIR4 (located in chromosome, telomeric region) [PMID 9710643]
- SIR4 (part of chromatin silencing complex) [PMID 9122169]